kanamycin biosynthetic gene cluster from Streptomyces kanamyceticus (MIBiG BGC0000705)

Organism: Streptomyces kanamyceticus (NCBI taxon 1967)
Biosynthetic class: saccharide
Locus: AJ628422.2
Annotation: completeness unknown, quality questionable.

Compounds
- kanamycin: C18H36N4O11, 484.2381 Da; SMILES C1[C@H]([C@@H]([C@H]([C@@H]([C@H]1N)O[C@@H]2[C@@H]([C@H]([C@@H]([C@H](O2)CN)O)O)O)O)O[C@@H]3[C@@H]([C@H]([C@@H]([C@H](O3)CO)O)N)O)N; database ids pubchem:6032

Genes, in cluster order
- CAF31568.1 (517 aa, + strand): putative sugar ABC transporter. predicted role: transport
- CAF31569.1 (413 aa, + strand): putative sugar ABC transporter. predicted role: transport
- CAF31570.1 (324 aa, - strand): putative O-methyltransferase. predicted role: biosynthetic, additional
- CAF31571.1 (278 aa, + strand): putative NH3-dependent NAD(+) synthase
- CAF31572.1 (142 aa, - strand): hypothetical protein
- CAF31573.1 (240 aa, - strand): hypothetical protein
- kaoA (CAF31574.1; 832 aa, - strand): possible kanamycin regulatory protein. predicted role: other
- kanZ (CAF31575.1; 811 aa, - strand): putative kanamycin efflux protein. predicted role: transport
- kanY (CAF31576.1; 147 aa, - strand): KanY. domain order Polyketide_cyc2
- kanX (CAF31577.1; 420 aa, - strand): putative integral membrane kanamycin efflux protein
- kanW (CAF31578.1; 64 aa, - strand): possible kanamycin biosynthetic protein
- kanA (CAF31579.1; 176 aa, + strand): kanamycin 6'-acetyltransferase. predicted role: biosynthetic, additional
- kanG (CAF31580.1; 373 aa, - strand): KanG
- kanH (CAF31581.1; 195 aa, - strand): KanH
- kanI (CAF31582.1; 160 aa, - strand): KanI
- kanR (CAF31583.1; 369 aa, + strand): putative regulator of gene expression
- kanE (CAF31584.1; 343 aa, + strand): 3-amino-2,3-dideoxy-scyllo-inositol 1-dehydrogenase. predicted role: biosynthetic; domain order PKS_ER
- kanT (CAF31585.1; 413 aa, + strand): putative kanamycin export protein. predicted role: transport
- kanB (CAF31586.1; 392 aa, + strand): pyridoxalphosphate-dependent aminotransferase class III. predicted role: biosynthetic, additional; domain order Aminotran_3
- kanQ (CAF31587.1; 508 aa, + strand): oxidoreductase; putative kanamycin 6'-dehydrogenase
- kanS1 (CAF31588.1; 427 aa, + strand): L-glutamine:2-deoxy-ketocyclitol aminotransferase. predicted role: biosynthetic; domain order Aminotran_1_2
- kanC (CAF31589.1; 390 aa, + strand): 2-deoxy scyllo-inosose synthase. predicted role: biosynthetic; domains DOIS, Fe-ADH, DHQ_synthase
- kanD2 (CAF31590.1; 369 aa, + strand): oxidoreductase. predicted role: biosynthetic, additional
- kanM2 (CAF31591.1; 388 aa, + strand): putative paromamine 6-glucosyltransferase. predicted role: biosynthetic, additional; domains Glycos_transf_1
- kanN (CAF31592.1; 249 aa, + strand): KanN. predicted role: biosynthetic, additional; domains PIG-L
- kanS2 (CAF31593.1; 419 aa, + strand): putative pyridoxalphosphate-dependent aminotransferase class IV. predicted role: biosynthetic; domain order Aminotran_1_2
- kanJ (CAF31594.2; 285 aa, + strand): putative kanamycin biosynthetic protein. predicted role: biosynthetic, additional; domains PhyH
- kanK (CAF31595.1; 316 aa, + strand): putative (NDP-)sugar oxidoreductase. predicted role: biosynthetic, additional
- kmr (CAF31596.1; 277 aa, + strand): 16S rRNA methyltransferasease. predicted role: resistance
- kanM1 (CAF31597.1; 414 aa, + strand): putative 2-deoxystreptamine 4-(N-acetyl-)glucosaminyltransferase. predicted role: biosynthetic, additional; domains Glycos_transf_1
- kanL (CAF31598.1; 335 aa, + strand): putative kanamycin biosynthetic protein
- kanO (CAF31599.1; 132 aa, + strand): putative kanamycin biosynthetic protein
- kanP (CAF31600.1; 223 aa, - strand): putative kanamycin biosynthetic protein
- kanD3 (CAF31601.1; 593 aa, + strand): putative dehydrogenase. predicted role: biosynthetic, additional
- kanU (CAF31602.1; 269 aa, + strand): putative regulatory protein. predicted role: regulatory
- CAI96521.1 (272 aa, + strand): putative crotony-CoA reductase. predicted role: biosynthetic; domain order PKS_ER

References: PMID 19362651, doi:10.1002/9780470149676.ch2